Organism: Homo sapiens
Source: HGNC, mainclass

Members (24):
- PDE10A, PDE11A, PDE1A, PDE1B, PDE1C, PDE2A, PDE3A, PDE3B, PDE4A, PDE4B, PDE4C, PDE4D, PDE5A, PDE6A, PDE6B, PDE6C, PDE6D, PDE6G, PDE6H, PDE7A, PDE7B, PDE8A, PDE8B, PDE9A

Category: Phosphodiesterases